Pathway figure: ER stress and human diseases triggered by misfolded protein aggregates
Paper: Endoplasmic reticulum stress and therapeutic strategies in metabolic, neurodegenerative diseases and cancer. Siqi Yuan, et al. Mol Med. 2024;30(NA). PMC10956371, F2
Possible Homo sapiens genes, matched automatically to the figure's text: GDF10, HSPA5, EIF2AK3, ELF2, EIF2S1, EIF2S3, EIF2S2, ATF6, ERN1

Caption: ER stress and human diseases triggered by misfolded protein aggregates. Environmental conditions, such as genetic mutations, hypoxia, and oxidative stress, disrupt ER homeostasis, leading to protein misfolding and accumulation. This, in turn, induces ER stress and expedites the build-up of disease-associated protein aggregates. The activation of the UPR signaling pathway serves to alleviate ER stress. However, when sustained ER stress surpasses the adaptive response capacity to manage protein misfolding, it can culminate in cell death, inflammation, and the proliferation of cancer cells, consequently contributing to disease progression. (ER stress, endoplasmic reticulum stress; UPR, unfolded protein response; PERK, protein kinase R-like endoplasmic reticulum kinase; IRE1, inositol-requiring enzyme 1; ATF6, activating transcription factor 6; Bip, immunoglobulin binding protein; eIF2α, eukaryotic initiation factor 2α.)
